One subsystem of iY75_1357, a genome-scale metabolic model of Escherichia coli str. K-12 substr. W3110: 22 reactions and 33 genes.

1. Enolase, EC 4.2.1.11
   D-Glycerate 2-phosphate <=> H2O + Phosphoenolpyruvate  (cytosol)
   Genes: eno [Y7U_RS14440]

2. Pyruvate kinase, EC 2.7.1.40
   ADP + H+ + Phosphoenolpyruvate => ATP + Pyruvate  (cytosol)
   Genes: Y7U_RS09740 or Y7U_RS08785

3. Pyruvate dehydrogenase, EC 1.8.1.4, 1.2.1.51, 1.2.4.1, 2.3.1.12
   CoA + NAD+ + Pyruvate => Acetyl-CoA + CO2 + NADH  (cytosol)
   Genes: aceE [Y7U_RS00580] and aceF [Y7U_RS00585] and Y7U_RS00590

4. Phosphoenolpyruvate synthase, EC 2.7.9.2
   ATP + H2O + Pyruvate => AMP + 2 H+ + Phosphoenolpyruvate + Phosphate  (cytosol)
   Genes: Y7U_RS08920

5. Glucose-1-phosphatase, EC 3.1.3.10
   D-Glucose 1-phosphate + H2O => D-Glucose + Phosphate  (periplasm)
   Genes: Y7U_RS05215

6. Phosphoglycerate mutase, EC 5.4.2.1, 5.4.2.11, 5.4.2.12
   D-Glycerate 2-phosphate <=> 3-Phospho-D-glycerate  (cytosol)
   Genes: Y7U_RS19055 or Y7U_RS22915 or gpmA [Y7U_RS03930]

7. Phosphoglycerate kinase, EC 2.7.2.3
   3-Phospho-D-glycerate + ATP <=> 3-Phospho-D-glyceroyl phosphate + ADP  (cytosol)
   Genes: Y7U_RS15190

8. Glyceraldehyde-3-phosphate dehydrogenase, EC 1.2.1.12, 1.2.1.59
   Glyceraldehyde 3-phosphate + NAD+ + Phosphate <=> 3-Phospho-D-glyceroyl phosphate + H+ + NADH  (cytosol)
   Genes: Y7U_RS09325

9. Fructose 6-phosphate aldolase, EC 4.1.2
   D-Fructose 6-phosphate <=> Dihydroxyacetone + Glyceraldehyde 3-phosphate  (cytosol)
   Genes: Y7U_RS04290 or Y7U_RS17300

10. Fructose-bisphosphate aldolase, EC 4.1.2.13
   D-Fructose 1,6-bisphosphate <=> Dihydroxyacetone phosphate + Glyceraldehyde 3-phosphate  (cytosol)
   Genes: Y7U_RS10955 or Y7U_RS09295 or Y7U_RS15185

11. Triose-phosphate isomerase, EC 5.3.1.1
   Dihydroxyacetone phosphate <=> Glyceraldehyde 3-phosphate  (cytosol)
   Genes: Y7U_RS17445

12. Fructose-bisphosphatase, EC 3.1.3.11
   D-Fructose 1,6-bisphosphate + H2O => D-Fructose 6-phosphate + Phosphate  (cytosol)
   Genes: Y7U_RS17415 or Y7U_RS22010 or Y7U_RS15210

13. Phosphofructokinase, EC 2.7.1.11
   ATP + D-Fructose 6-phosphate => ADP + D-Fructose 1,6-bisphosphate + H+  (cytosol)
   Genes: Y7U_RS17460 or Y7U_RS09030

14. Glucose-6-phosphate isomerase, EC 5.3.1.9
   D-Glucose 6-phosphate <=> D-Fructose 6-phosphate  (cytosol)
   Genes: pgi [Y7U_RS20910]

15. Glucose-6-phosphate phosphatase, EC 3.1.3.9, 3.1.3.58
   D-Glucose 6-phosphate + H2O => D-Glucose + Phosphate  (cytosol)
   Genes: Y7U_RS04275

16. Hexokinase (D-glucose:ATP), EC 2.7.1.1, 2.7.1.2
   ATP + D-Glucose => ADP + D-Glucose 6-phosphate + H+  (cytosol)
   Genes: glk [Y7U_RS12495]

17. Glycogen debranching enzyme (bglycogen -> glycogen), EC 2.4.1.18
   Branching glycogen => Glycogen  (cytosol)
   Genes: Y7U_RS20045

18. 1,4-alpha-glucan branching enzyme (glycogen -> bglycogen), EC 2.4.1.18
   Glycogen => Branching glycogen  (cytosol)
   Genes: Y7U_RS20040

19. Glycogen phosphorylase, EC 2.4.1.1
   Branching glycogen + Phosphate => D-Glucose 1-phosphate  (cytosol)
   Genes: Y7U_RS20110 or Y7U_RS20060

20. Glucose-1-phosphate adenylyltransferase, EC 2.7.7.27
   ATP + D-Glucose 1-phosphate + H+ => ADPglucose + Diphosphate  (cytosol)
   Genes: glgC [Y7U_RS20050]

21. Glycogen synthase (ADPGlc), EC 2.4.1.21
   ADPglucose => ADP + Glycogen + H+  (cytosol)
   Genes: glgA [Y7U_RS20055]

22. Glycogen phosphorylase
   Glycogen + Phosphate => D-Glucose 1-phosphate  (cytosol)
   Genes: Y7U_RS20060 or Y7U_RS20110

Genes: Y7U_RS04290, Y7U_RS17300, eno, Y7U_RS10955, Y7U_RS09295, Y7U_RS15185, Y7U_RS17415, Y7U_RS22010, Y7U_RS15210, Y7U_RS09325, Y7U_RS05215, Y7U_RS04275, Y7U_RS20045, glk, Y7U_RS20040, Y7U_RS20110, Y7U_RS20060, glgA, glgC, aceE, aceF, Y7U_RS00590, Y7U_RS17460, Y7U_RS09030, pgi, Y7U_RS15190, Y7U_RS19055, Y7U_RS22915, gpmA, Y7U_RS09740, Y7U_RS08785, Y7U_RS08920, Y7U_RS17445

Subsystem: Glycolysis/Gluconeogenesis